# WD repeat-containing protein 41
KEGG ortholog K23610
Symbol: WDR41

Pathways:
Autophagy - animal (map04140)
Amyotrophic lateral sclerosis (map05014)
Pathways of neurodegeneration - multiple diseases (map05022)

Functional classification:
KEGG Orthology (KO) > Brite Hierarchies > Protein families: genetic information processing > Membrane trafficking
Membrane trafficking > Autophagy > Other autophagy associated proteins > Rab associated proteins

Genes in model organisms:
Homo sapiens (human): WDR41
Mus musculus (house mouse): Wdr41
Rattus norvegicus (rat): Wdr41
Danio rerio (zebrafish): wdr41

References:
Sullivan PM et al. The ALS/FTLD associated protein C9orf72 associates with SMCR8 and WDR41 to regulate the autophagy-lysosome pathway. Acta Neuropathol Commun 4:51 (2016) doi:10.1186/s40478-016-0324-5
